MNXR196164: 3'-phosphoadenylyl-sulfate:3-methylthiopropyl-desulfoglucosinolate sulfotransferase

Reaction: adenosine 3',5'-bisphosphate (MNXM1103458) + Glucoiberverin (MNXM1371927) = 3'-phosphoadenylyl sulfate (MNXM1104555) + 3-Methylthiopropyl-desulfoglucosinolate (MNXM1370906)
Mass and charge balanced.
Compounds:
- adenosine 3',5'-bisphosphate (MNXM1103458; chebi:58343), C10H11N5O10P2, charge -4, SMILES NC1=NC=NC2=C1N=CN2[C@@H]1O[C@H](COP(=O)([O-])[O-])[C@@H](OP(=O)([O-])[O-])[C@H]1O
- Glucoiberverin (MNXM1371927; keggC:C08412), C11H21NO9S3, charge 0, SMILES CSCCCC(=NOS(=O)(=O)O)S[C@@H]1O[C@H](CO)[C@@H](O)[C@H](O)[C@H]1O
- 3'-phosphoadenylyl sulfate (MNXM1104555; chebi:58339), C10H11N5O13P2S, charge -4, SMILES NC1=NC=NC2=C1N=CN2[C@@H]1O[C@H](COP(=O)([O-])OS(=O)(=O)[O-])[C@@H](OP(=O)([O-])[O-])[C@H]1O
- 3-Methylthiopropyl-desulfoglucosinolate (MNXM1370906; keggC:C17244), C11H21NO6S2, charge 0, SMILES CSCCC/C(=N\O)S[C@@H]1O[C@H](CO)[C@@H](O)[C@H](O)[C@H]1O
EC numbers: 2.8.2.-

The same reaction in each source database:
- KEGG R08669 (3'-phosphoadenylyl-sulfate:3-methylthiopropyl-desulfoglucosinolate sulfotransferase): 3-Methylthiopropyl-desulfoglucosinolate + 3'-Phosphoadenylyl sulfate <=> Glucoiberverin + Adenosine 3',5'-bisphosphate
